hsbp1b (ZFIN:ZDB-GENE-040426-1721)
Organism: Danio rerio
Type: Gene Ontology causal activity model

Annotated activities:
- hsbp1b acts causally upstream of or within central nervous system development [mutant phenotype: PMID 24380799]
- hsbp1b acts causally upstream of or within neural crest formation [mutant phenotype: PMID 24380799]